Propranolol Action Pathway (SMP0000307, PW000375)

Organism: Homo sapiens
Category: Metabolite Pathway / Drug Action

Summary:
Propranolol, a non-cardioselective beta blocker, inhibits sympathetic stimulation by competing with neurotransmitters like catecholamines to bind beta(1)-adrenergic receptors of the heart and vascular smooth muscle. Propranolol binding reduces resting heart rate, cardiac output, blood pressure and orthostatic hypotension. Propranolol also reduce sympathetic activity to manage hyperthyroidism, anxiety and tremor. Propranolol also competes for beta(2)-adrenergic receptors on bronchial and vascular smooth muscles.

Steps:
1. Transport: 3 Sodium [Extracellular Space] + Calcium [Cytosol] => Calcium [Extracellular Space] + 3 Sodium [Cytosol]; transporter: Sodium/calcium exchanger 1 (SLC8A1)
2. Transport: Potassium [Cytosol] => Potassium [Extracellular Space]; transporter: Potassium channel subfamily K member 1 (KCNK1), ATP-sensitive inward rectifier potassium channel (IKATP) (KCNJ8, ABCC8, KCNJ11, ABCC9), Voltage-gated rapid delayed rectifying potassium channel (IKr) (KCNE2, KCNH2, ALG10B), Inward rectifier potassium channel (IK1) (KCNJ2, KCNJ4), Voltage-gated slow delayed rectifying potassium channel (IK5) (KCNQ1, KCNE1), Voltage-gated ultra rapid delayed rectifying potassium channel (DLG1, KCNA5), Voltage-gated rapidly activating transient outward delayed rectifying potassium channel (IKto) (KCNIP2, KCND3), Acetylcholine-activated potassium channel (IKACh) (KCNJ5, KCNJ3)
3. Transport: Sodium [Extracellular Space] + Potassium [Cytosol] => Sodium [Cytosol] + Potassium [Extracellular Space]; transporter: Potassium/sodium hyperpolarization-activated cyclic nucleotide-gated channel 4 (HCN4)
4. Transport: 3 Sodium [Cytosol] + 2 Potassium [Extracellular Space] => 3 Sodium [Extracellular Space] + 2 Potassium [Cytosol]; transporter: Sodium/potassium ATPase (ATP1B2, ATP1A1, ATP1B1, FXYD2, ATP1A4, ATP1A2, ATP1B3, ATP1A3)
5. Transport: Sodium [Extracellular Space] => Sodium [Cytosol]; transporter: Voltage-gated sodium channel (INa) (SCN5A, SNTB1, SNTB2, SNTA1)
6. Transport: Calcium [Extracellular Space] => Calcium [Cytosol]; transporter: Voltage-gated T-type calcium channel (ICaT) (CACNA1G, CACNA1H), Voltage-depenent L-type calcium channel (CACNA2D2, CACNB1, CACNA1C)
7. Transport: Calcium [Cytosol] => Calcium [sarcoplasmic reticulum]; transporter: Ryanodine receptor 2 (RYR2)
8. Adenosine triphosphate [Cardiomyocyte, Cytosol] + Water [Cardiomyocyte, Cytosol] + Calcium [Cardiomyocyte, Cytosol] => Adenosine diphosphate [Cardiomyocyte, Cytosol] + Phosphate [Cardiomyocyte, Cytosol] + Calcium [Cardiomyocyte, sarcoplasmic reticulum]; catalyst: Sarcoplasmic/endoplasmic reticulum calcium ATPase 2 (ATP2A2) in sarcoplasmic reticulum; EC 3.6.3.8
9. Troponin + Calcium => Calcium_Troponin; in Cytoplasm

Regulation:
Activation (+): cAMP-dependent protein kinase catalytic subunit alpha (PRKACA) [Cytosol]; cAMP-dependent protein kinase type I-alpha regulatory subunit (PRKAR1A) [Cytosol]; G-protein signalling cascade; Beta-1 adrenergic receptor (ADRB1) [Cell Membrane]
Activation (+): cAMP-dependent protein kinase catalytic subunit alpha (PRKACA) [Cytosol]; cAMP-dependent protein kinase catalytic subunit alpha activates Voltage-depenent L-type calcium channel; Voltage-depenent L-type calcium channel (CACNA2D2, CACNA1C, CACNB1) [Cell Membrane]
Activation (+): cAMP-dependent protein kinase catalytic subunit alpha (PRKACA) [Cytosol]; cAMP-dependent protein kinase catalytic subunit alpha activates Ryanodine receptor 2; Ryanodine receptor 2 (RYR2) [sarcoplasmic reticulum]
Activation (+): Calcium [Cytosol]; Calcium activates Ryanodine receptor 2; Ryanodine receptor 2 (RYR2) [sarcoplasmic reticulum]
Inhibition (-): Propranolol inhibition of Beta-1 adrenergic receptor; Propranolol; Beta-1 adrenergic receptor (ADRB1)
Activation (+): G-protein signalling cascade; Muscarinic acetylcholine receptor M2 (CHRM2) [Cell Membrane]; Acetylcholine-activated potassium channel (IKACh) (KCNJ5, KCNJ3)
Inhibition (-): Cardiac phospholamban inhibits Sarcoplasmic/endoplasmic reticulum calcium ATPase 2; Sarcoplasmic/endoplasmic reticulum calcium ATPase 2 (ATP2A2); Cardiac phospholamban (PLN) [sarcoplasmic reticulum]
[Calcium:Troponin] activates (+) Tropomyosin (TPM1, TPM2)

Linked pathways:
Muscle Contraction via Tropomyosin; Propranolol inhibition of Beta-1 adrenergic receptor; G-protein signalling cascade; Cardiac phospholamban inhibits Sarcoplasmic/endoplasmic reticulum calcium ATPase 2; cAMP-dependent protein kinase catalytic subunit alpha activates Voltage-depenent L-type calcium channel; cAMP-dependent protein kinase catalytic subunit alpha activates Ryanodine receptor 2; Calcium activates Ryanodine receptor 2

Proteins:
Sodium/potassium-transporting ATPase subunit alpha-3 (ATP1A3, P13637); Ryanodine receptor 2 (RYR2, Q92736); ATP-binding cassette sub-family C member 8 (ABCC8, Q09428); Sodium channel protein type 5 subunit alpha (SCN5A, Q14524); ATPase, (Na+)/K+ transporting, beta 4 polypeptide (B7ZKV8); Sodium/potassium-transporting ATPase subunit gamma (FXYD2, P54710); Beta-1-syntrophin (SNTB1, Q13884); Troponin; ATP-binding cassette sub-family C member 9 (ABCC9, O60706); Sodium/potassium-transporting ATPase subunit beta-3 (ATP1B3, P54709); Potassium voltage-gated channel subfamily A member 5 (KCNA5, P22460); Disks large homolog 1 (DLG1, Q12959); Sarcoplasmic/endoplasmic reticulum calcium ATPase 2 (ATP2A2, P16615); Sodium/calcium exchanger 1 (SLC8A1, P32418); Inward rectifier potassium channel 2 (KCNJ2, P63252); Muscarinic acetylcholine receptor M2 (CHRM2, P08172); cAMP-dependent protein kinase catalytic subunit alpha (PRKACA, P17612); Sodium/potassium-transporting ATPase subunit beta-1 (ATP1B1, P05026); Sodium/potassium-transporting ATPase subunit beta-2 (ATP1B2, P14415); Voltage-dependent L-type calcium channel subunit alpha-1C (CACNA1C, Q13936); Potassium voltage-gated channel subfamily H member 2 (KCNH2, Q12809); Beta-2-syntrophin (SNTB2, Q13425); Alpha-1-syntrophin (SNTA1, Q13424); Potassium voltage-gated channel subfamily KQT member 1 (KCNQ1, P51787); Sodium/potassium-transporting ATPase subunit alpha-4 (ATP1A4, Q13733); Cardiac phospholamban (PLN, P26678); Potassium/sodium hyperpolarization-activated cyclic nucleotide-gated channel 4 (HCN4, Q9Y3Q4); Sodium/potassium-transporting ATPase subunit alpha-1 (ATP1A1, P05023); Voltage-dependent calcium channel subunit alpha-2/delta-2 (CACNA2D2, Q9NY47); Voltage-dependent T-type calcium channel subunit alpha-1G (CACNA1G, O43497); ATP-sensitive inward rectifier potassium channel 11 (KCNJ11, Q14654); Voltage-dependent T-type calcium channel subunit alpha-1H (CACNA1H, O95180); Voltage-dependent L-type calcium channel subunit beta-1 (CACNB1, Q02641); Beta-1 adrenergic receptor (ADRB1, P08588); cAMP-dependent protein kinase type I-alpha regulatory subunit (PRKAR1A, P10644); Potassium voltage-gated channel subfamily E member 1 (KCNE1, P15382); Kv channel-interacting protein 2 (KCNIP2, Q9NS61); Potassium voltage-gated channel subfamily E member 2 (KCNE2, Q9Y6J6); G protein-activated inward rectifier potassium channel 1 (KCNJ3, P48549); G protein-activated inward rectifier potassium channel 4 (KCNJ5, P48544); Inward rectifier potassium channel 4 (KCNJ4, P48050); Potassium voltage-gated channel subfamily D member 3 (KCND3, Q9UK17); Potassium channel subfamily K member 1 (KCNK1, O00180); Sodium/potassium-transporting ATPase subunit alpha-2 (ATP1A2, P50993); ATP-sensitive inward rectifier potassium channel 8 (KCNJ8, Q15842); Putative Dol-P-Glc:Glc(2)Man(9)GlcNAc(2)-PP-Dol alpha-1,2-glucosyltransferase (ALG10B, Q5I7T1); Tropomyosin beta chain (TPM2, P07951); Tropomyosin alpha-1 chain (TPM1, P09493)

Metabolites:
Adenosine diphosphate; Adenosine triphosphate; Calcium; Phosphate; Potassium; Propranolol; Sodium; Water

References:
PMID 28431779, PMID 15288162, PMID 2825170, PMID 10477438, PMID 15164054, PMID 2430951, PMID 7536695, PMID 14702039, PMID 12953268, PMID 12539047